NR2F2: innate immunity interactions
Curated in InnateDB. Organism: Homo sapiens.

- NR2F2 interacts with HBE1 (physical association; NR2F2 dna). electrophoretic mobility supershift assay, lymphocyte, chronic myeloid leukemia cell line, PMID 11544252